RECON1: Carnitine shuttle
Organism: Homo sapiens
107 reactions and 6 genes.

1. Carnitine O-palmitoyltransferase (ADRNCPT1)
   Adrenyl coenzyme A + L-Carnitine → Adrenyl carnitine + Coenzyme A  (cytosol)
   Genes: CPT1A or CPT1B or CPT1B or CPT1B or CPT1B or CPT1C

2. Transport into the mitochondria (carnitine) (ADRNCRNt)
   Adrenyl carnitine [cytosol] → Adrenyl carnitine [mitochondria]
   Genes: SLC25A20 or SLC25A20

3. Carnitine transferase (ADRNCPT2)
   Adrenyl carnitine + Coenzyme A → Adrenyl coenzyme A + L-Carnitine  (mitochondria)
   Genes: CPT2

4. 2,6 dimethylheptanoly CoA carnitine transferase (DMHPTCRNCPT2)
   Coenzyme A + 2,6 dimethylheptanoyl carnitine ⇌ L-Carnitine + 2,6 dimethylheptanoyl-CoA  (mitochondria)

5. Carnitine O-aceyltransferase, mitochondrial (CSNAT2m)
   Coenzyme A + Propionyl-carnitine ⇌ L-Carnitine + Propanoyl-CoA  (mitochondria)
   Genes: CRAT

6. Carnitine transferase (ARACHCPT1)
   Arachidyl coenzyme A + L-Carnitine → Arachidyl carnitine + Coenzyme A  (cytosol)
   Genes: CPT1C or CPT1B or CPT1B or CPT1B or CPT1A or CPT1B

7. Transport into the mitochondria (carnitine) (ARACHCRNt)
   Arachidyl carnitine [cytosol] → Arachidyl carnitine [mitochondria]
   Genes: SLC25A20

8. Carnitine transferase (ARACHCPT2)
   Arachidyl carnitine + Coenzyme A → Arachidyl coenzyme A + L-Carnitine  (mitochondria)
   Genes: CPT2

9. Carnitine O acetyltransferase (CSNATr), EC 2.3.1.7
   Acetyl-CoA + L-Carnitine ⇌ O Acetylcarnitine + Coenzyme A  (cytosol)

10. Carnitine O-palmitoyltransferase (DLNLCGCPT1)
   L-Carnitine + Dihomo-gamma-linolenyl coenzyme A → Coenzyme A + Dihomo-gamma-linolenyl carnitine  (cytosol)
   Genes: CPT1B or CPT1A or CPT1C or CPT1B or CPT1B or CPT1B

11. Transport into the mitochondria (carnitine) (DLNLCGCRNt)
   Dihomo-gamma-linolenyl carnitine [cytosol] → Dihomo-gamma-linolenyl carnitine [mitochondria]
   Genes: SLC25A20

12. Carnitine transferase (DLNLCGCPT2)
   Coenzyme A + Dihomo-gamma-linolenyl carnitine → L-Carnitine + Dihomo-gamma-linolenyl coenzyme A  (mitochondria)
   Genes: CPT2

13. Carnitine fatty-acyl transferase (DMHPTCRNCPT1)
   L-Carnitine + 2,6 dimethylheptanoyl-CoA ⇌ Coenzyme A + 2,6 dimethylheptanoyl carnitine  (cytosol)

14. 2,6 dimethylheptanoyl crn transport (DMHPTCRNt)
   2,6 dimethylheptanoyl carnitine [cytosol] ⇌ 2,6 dimethylheptanoyl carnitine [mitochondria]

15. Carnitine O-palmitoyltransferase (C160CPT1), EC 2.3.1.21
   L-Carnitine + Palmitoyl-CoA (n-C16:0CoA) → Coenzyme A + L-Palmitoylcarnitine  (cytosol)
   Genes: CPT1B or CPT1A or CPT1B or CPT1C or CPT1B or CPT1B

16. C160 transport into the mitochondria (C160CRNt)
   L-Palmitoylcarnitine [cytosol] → L-Palmitoylcarnitine [mitochondria]
   Genes: SLC25A20

17. C160 transport into the mitochondria (C160CPT2), EC 2.3.1.21
   Coenzyme A + L-Palmitoylcarnitine → L-Carnitine + Palmitoyl-CoA (n-C16:0CoA)  (mitochondria)
   Genes: CPT2

18. Carnitine O-palmitoyltransferase (C161CPT1)
   L-Carnitine + Hexadecenoyl-CoA (n-C16:1CoA) → Coenzyme A + Hexadecenoyl carnitine  (cytosol)
   Genes: CPT1C or CPT1B or CPT1B or CPT1B or CPT1A or CPT1B

19. C161 transport into the mitochondria (C161CRNt)
   Hexadecenoyl carnitine [cytosol] → Hexadecenoyl carnitine [mitochondria]
   Genes: SLC25A20

20. C161 transport into the mitochondria (C161CPT2)
   Coenzyme A + Hexadecenoyl carnitine → L-Carnitine + Hexadecenoyl-CoA (n-C16:1CoA)  (mitochondria)
   Genes: CPT2

21. Carnitine O-palmitoyltransferase (C161CPT12)
   L-Carnitine + Trans-Hexadec-2-enoyl-CoA → Coenzyme A + Trans-Hexadec-2-enoyl carnitine  (cytosol)
   Genes: CPT1B or CPT1A or CPT1C or CPT1B or CPT1B or CPT1B

22. C161 transport into the mitochondria (C161CRN2t)
   Trans-Hexadec-2-enoyl carnitine [cytosol] → Trans-Hexadec-2-enoyl carnitine [mitochondria]
   Genes: SLC25A20

23. C161 transport into the mitochondria (C161CPT22)
   Coenzyme A + Trans-Hexadec-2-enoyl carnitine → L-Carnitine + Trans-Hexadec-2-enoyl-CoA  (mitochondria)
   Genes: CPT2

24. Carnitine O-stearoyl transferase (C180CPT1)
   L-Carnitine + Stearoyl-CoA (n-C18:0CoA) → Coenzyme A + Stearoylcarnitine  (cytosol)
   Genes: CPT1A or CPT1C or CPT1B or CPT1B or CPT1B or CPT1B

25. C180 transport into the mitochondria (C180CRNt)
   Stearoylcarnitine [cytosol] → Stearoylcarnitine [mitochondria]
   Genes: SLC25A20

26. Carnitine O-stearoyl transferase (C180CPT2)
   Coenzyme A + Stearoylcarnitine → L-Carnitine + Stearoyl-CoA (n-C18:0CoA)  (mitochondria)
   Genes: CPT2

27. Carnitine octadecenoyl transferase (C181CPT1)
   L-Carnitine + Octadecenoyl-CoA (n-C18:1CoA) → Coenzyme A + Octadecenoyl carnitine  (cytosol)
   Genes: CPT1A or CPT1B or CPT1B or CPT1C or CPT1B or CPT1B

28. C181 transport into the mitochondria (C181CRNt)
   Octadecenoyl carnitine [cytosol] → Octadecenoyl carnitine [mitochondria]
   Genes: SLC25A20

29. Carnitine octadecenoyl transferase (C181CPT2)
   Coenzyme A + Octadecenoyl carnitine → L-Carnitine + Octadecenoyl-CoA (n-C18:1CoA)  (mitochondria)
   Genes: CPT2

30. Carnitine C20:4 transferase (C204CPT1)
   C20:4-CoA + L-Carnitine → C20:4 carnitine + Coenzyme A  (cytosol)
   Genes: CPT1B or CPT1B or CPT1C or CPT1B or CPT1A or CPT1B

31. Arachidonic acid transport into the mitochondria (C204CRNt)
   C20:4 carnitine [cytosol] → C20:4 carnitine [mitochondria]

32. Arachidonic acid transport into the mitochondria (C204CPT2)
   C20:4 carnitine + Coenzyme A → C20:4-CoA + L-Carnitine  (mitochondria)
   Genes: CPT2

33. Carnitine C22:6 transferase (C226CPT1)
   Cervonyl coenzyme A + L-Carnitine → Cervonyl carnitine + Coenzyme A  (cytosol)
   Genes: CPT1B or CPT1A or CPT1B or CPT1B or CPT1B or CPT1C

34. C226 transport into the mitochondria (C226CRNt)
   Cervonyl carnitine [cytosol] → Cervonyl carnitine [mitochondria]

35. C226 transport into the mitochondria (C226CPT2)
   Cervonyl carnitine + Coenzyme A → Cervonyl coenzyme A + L-Carnitine  (mitochondria)
   Genes: CPT2

36. Carnitine O-palmitoyltransferase (CLPNDCPT1)
   Clupanodonyl CoA + L-Carnitine → Clupanodonyl carnitine + Coenzyme A  (cytosol)
   Genes: CPT1A or CPT1B or CPT1B or CPT1B or CPT1B or CPT1C

37. Transport into the mitochondria (carnitine) (CLPNDCRNt)
   Clupanodonyl carnitine [cytosol] → Clupanodonyl carnitine [mitochondria]
   Genes: SLC25A20

38. Carnitine transferase (CLPNDCPT2)
   Clupanodonyl carnitine + Coenzyme A → Clupanodonyl CoA + L-Carnitine  (mitochondria)
   Genes: CPT2

39. Carnitine O-aceyltransferase, peroxisomal (CSNAT3x)
   L-Carnitine + Propanoyl-CoA ⇌ Coenzyme A + Propionyl-carnitine  (peroxisome/glyoxysome)
   Genes: CRAT

40. Transport into the cytosol from peroxisome (carnitine) (PCRNtc)
   Propionyl-carnitine [peroxisome/glyoxysome] → Propionyl-carnitine [cytosol]

41. Transport into the mitochondria from cytosol (carnitine) (PCRNtm)
   Propionyl-carnitine [cytosol] → Propionyl-carnitine [mitochondria]

42. Carnitine O-palmitoyltransferase (DCSPTN1CPT1)
   L-Carnitine + Docosa-4,7,10,13,16-pentaenoyl coenzyme A → Coenzyme A + Docosa-4,7,10,13,16-pentaenoyl carnitine  (cytosol)
   Genes: CPT1A or CPT1B or CPT1B or CPT1B or CPT1B or CPT1C

43. Transport into the mitochondria (carnitine) (DCSPTN1CRNt)
   Docosa-4,7,10,13,16-pentaenoyl carnitine [cytosol] → Docosa-4,7,10,13,16-pentaenoyl carnitine [mitochondria]
   Genes: SLC25A20

44. Carnitine transferase (DCSPTN1CPT2)
   Coenzyme A + Docosa-4,7,10,13,16-pentaenoyl carnitine → L-Carnitine + Docosa-4,7,10,13,16-pentaenoyl coenzyme A  (mitochondria)
   Genes: CPT2

45. Carnitine O-palmitoyltransferase (EICOSTETCPT1)
   L-Carnitine + Eicosatetranoyl coenzyme A → Coenzyme A + Eicosatetranoyl carnitine  (cytosol)
   Genes: CPT1A or CPT1B or CPT1B or CPT1C or CPT1B or CPT1B

46. Transport into the mitochondria (carnitine) (EICOSTETCRNt)
   Eicosatetranoyl carnitine [cytosol] → Eicosatetranoyl carnitine [mitochondria]
   Genes: SLC25A20

47. Carnitine transferase (EICOSTETCPT2)
   Coenzyme A + Eicosatetranoyl carnitine → L-Carnitine + Eicosatetranoyl coenzyme A  (mitochondria)
   Genes: CPT2

48. Carnitine O-palmitoyltransferase (ELAIDCPT1)
   L-Carnitine + Trans-Octadec-2-enoyl-CoA → Coenzyme A + Elaidic carnitine  (cytosol)
   Genes: CPT1A or CPT1B or CPT1B or CPT1C or CPT1B or CPT1B

49. Transport into the mitochondria (carnitine) (ELAIDCRNt)
   Elaidic carnitine [cytosol] → Elaidic carnitine [mitochondria]
   Genes: SLC25A20

50. Carnitine transferase (ELAIDCPT2)
   Coenzyme A + Elaidic carnitine → L-Carnitine + Trans-Octadec-2-enoyl-CoA  (mitochondria)
   Genes: CPT2

51. Carnitine O-palmitoyltransferase (HEXCCPT1)
   L-Carnitine + Hexacosanoyl CoA n C260CoA → Coenzyme A + Hexacosanoyl carnitine  (cytosol)
   Genes: CPT1B or CPT1B or CPT1C or CPT1B or CPT1B or CPT1A

52. Transport into the mitochondria (carnitine) (HEXCCRNt)
   Hexacosanoyl carnitine [cytosol] → Hexacosanoyl carnitine [mitochondria]
   Genes: SLC25A20

53. Carnitine transferase (HEXCCPT2)
   Coenzyme A + Hexacosanoyl carnitine → L-Carnitine + Hexacosanoyl CoA n C260CoA  (mitochondria)
   Genes: CPT2

54. Carnitine fatty-acyl transferase (HPDCACRNCPT1)
   L-Carnitine + Heptadecanoyl coa → Coenzyme A + Heptadecanoyl carnitine  (cytosol)
   Genes: CPT1B or CPT1B or CPT1A or CPT1B or CPT1C

55. Heptadecanoate transport into the mitochondria (HPDCACRNt)
   Heptadecanoyl carnitine [cytosol] → Heptadecanoyl carnitine [mitochondria]
   Genes: SLC25A20

56. Heptadecanoate transport into the mitochondria (HPDCACRNCPT2)
   Coenzyme A + Heptadecanoyl carnitine → L-Carnitine + Heptadecanoyl coa  (mitochondria)
   Genes: CPT2

57. Carnitine O-palmitoyltransferase (LNELDCCPT1)
   L-Carnitine + Linoelaidyl coenzyme A → Coenzyme A + Linoelaidyl carnitine  (cytosol)
   Genes: CPT1B or CPT1B or CPT1B or CPT1C or CPT1A or CPT1B

58. Transport into the mitochondria (carnitine) (LNELDCCRNt)
   Linoelaidyl carnitine [cytosol] → Linoelaidyl carnitine [mitochondria]
   Genes: SLC25A20

59. Carnitine transferase (LNELDCCPT2)
   Coenzyme A + Linoelaidyl carnitine → L-Carnitine + Linoelaidyl coenzyme A  (mitochondria)
   Genes: CPT2

60. Carnitine O-palmitoyltransferase (LNLCCPT1)
   L-Carnitine + Linoleic coenzyme A → Coenzyme A + Linoleyl carnitine  (cytosol)
   Genes: CPT1B or CPT1A or CPT1C or CPT1B or CPT1B or CPT1B

61. Transport into the mitochondria (carnitine) (LNLCCRNt)
   Linoleyl carnitine [cytosol] → Linoleyl carnitine [mitochondria]
   Genes: SLC25A20

62. Carnitine transferase (LNLCCPT2)
   Coenzyme A + Linoleyl carnitine → L-Carnitine + Linoleic coenzyme A  (mitochondria)
   Genes: CPT2

63. Carnitine O-palmitoyltransferase (LNLNCACPT1)
   L-Carnitine + Alpha-Linolenoyl-CoA → Coenzyme A + Alpha-linolenyl carnitine  (cytosol)
   Genes: CPT1B or CPT1B or CPT1B or CPT1C or CPT1B or CPT1A

64. Transport into the mitochondria (carnitine) (LNLNCACRNt)
   Alpha-linolenyl carnitine [cytosol] → Alpha-linolenyl carnitine [mitochondria]
   Genes: SLC25A20

65. Carnitine transferase (LNLNCACPT2)
   Coenzyme A + Alpha-linolenyl carnitine → L-Carnitine + Alpha-Linolenoyl-CoA  (mitochondria)
   Genes: CPT2

66. Carnitine O-palmitoyltransferase (LNLNCGCPT1)
   L-Carnitine + Gamma-linolenoyl-CoA → Coenzyme A + Gamma-linolenyl carnitine  (cytosol)
   Genes: CPT1B or CPT1A or CPT1C or CPT1B or CPT1B or CPT1B

67. Transport into the mitochondria (carnitine) (LNLNCGCRNt)
   Gamma-linolenyl carnitine [cytosol] → Gamma-linolenyl carnitine [mitochondria]
   Genes: SLC25A20

68. Carnitine transferase (LNLNCGCPT2)
   Coenzyme A + Gamma-linolenyl carnitine → L-Carnitine + Gamma-linolenoyl-CoA  (mitochondria)
   Genes: CPT2

69. Carnitine O-palmitoyltransferase (NRVNCCPT1)
   L-Carnitine + Nervonyl coenzyme A → Coenzyme A + Nervonyl carnitine  (cytosol)
   Genes: CPT1A or CPT1B or CPT1B or CPT1B or CPT1C or CPT1B

70. Transport into the mitochondria (carnitine) (NRVNCCRNt)
   Nervonyl carnitine [cytosol] → Nervonyl carnitine [mitochondria]
   Genes: SLC25A20

71. Carnitine transferase (NRVNCCPT2)
   Coenzyme A + Nervonyl carnitine → L-Carnitine + Nervonyl coenzyme A  (mitochondria)
   Genes: CPT2

72. Carnitine O-palmitoyltransferase (LGNCCPT1)
   L-Carnitine + Lignocericyl coenzyme A → Coenzyme A + Lignoceryl carnitine  (cytosol)
   Genes: CPT1B or CPT1A or CPT1B or CPT1C or CPT1B or CPT1B

73. Transport into the mitochondria (carnitine) (LGNCCRNt)
   Lignoceryl carnitine [cytosol] → Lignoceryl carnitine [mitochondria]
   Genes: SLC25A20

74. Transport into the mitochondria (carnitine) (LGNCCPT2)
   Coenzyme A + Lignoceryl carnitine → L-Carnitine + Lignocericyl coenzyme A  (mitochondria)
   Genes: CPT2

75. Carnitine fatty-acyl transferase (PTDCACRNCPT1)
   L-Carnitine + Pentadecanoyl Coenzyme A → Coenzyme A + Pendtadenoyl carnitine  (cytosol)
   Genes: CPT1B or CPT1C or CPT1B or CPT1B or CPT1B or CPT1A

76. Pentadecanoate transport into the mitochondria (PTDCACRNt)
   Pendtadenoyl carnitine [cytosol] → Pendtadenoyl carnitine [mitochondria]
   Genes: SLC25A20

77. Pentadecanoate transport into the mitochondria (PTDCACRNCPT2)
   Coenzyme A + Pendtadenoyl carnitine → L-Carnitine + Pentadecanoyl Coenzyme A  (mitochondria)
   Genes: CPT2

78. Carnitine fatty-acyl transferase (RTOTALCRNCPT1)
   Rtotalcoa c + L-Carnitine → Rtotalcrn c + Coenzyme A  (cytosol)
   Genes: CPT1A or CPT1B or CPT1B or CPT1B or CPT1C or CPT1B

79. R group transport into the mitochondria (RTOTALCRNt)
   Rtotalcrn c [cytosol] → Rtotalcrn c [mitochondria]
   Genes: SLC25A20

80. R group transport into the mitochondria (RTOTALCRNCPT2)
   Rtotalcrn c + Coenzyme A → Rtotalcoa c + L-Carnitine  (mitochondria)
   Genes: CPT2

81. Carnitine fatty-acyl transferase (RTOTAL2CRNCPT1)
   Rtotal2coa c + L-Carnitine → Rtotal2crn c + Coenzyme A  (cytosol)
   Genes: CPT1B or CPT1C or CPT1A or CPT1B or CPT1B or CPT1B

82. R group transport into the mitochondria (RTOTAL2CRNt)
   Rtotal2crn c [cytosol] → Rtotal2crn c [mitochondria]
   Genes: SLC25A20

83. R group transport into the mitochondria (RTOTAL2CRNCPT2)
   Rtotal2crn c + Coenzyme A → Rtotal2coa c + L-Carnitine  (mitochondria)
   Genes: CPT2

84. Carnitine fatty-acyl transferase (RTOTAL3CRNCPT1)
   Rtotal3coa c + L-Carnitine → Rtotal3crn c + Coenzyme A  (cytosol)
   Genes: CPT1B or CPT1A or CPT1B or CPT1B or CPT1B or CPT1C

85. R group transport into the mitochondria (RTOTAL3CRNt)
   Rtotal3crn c [cytosol] → Rtotal3crn c [mitochondria]
   Genes: SLC25A20

86. R group transport into the mitochondria (RTOTAL3CRNCPT2)
   Rtotal3crn c + Coenzyme A → Rtotal3coa c + L-Carnitine  (mitochondria)
   Genes: CPT2

87. Carnitine O-palmitoyltransferase (TETPENT3CPT1)
   L-Carnitine + Tetracosapentaenoyl coenzyme A, n-3 → Coenzyme A + Tetracosapentaenoyl carnitine  (cytosol)
   Genes: CPT1B or CPT1C or CPT1B or CPT1B or CPT1A or CPT1B

88. Transport into the mitochondria (carnitine) (TETPENT3CRNt)
   Tetracosapentaenoyl carnitine [cytosol] → Tetracosapentaenoyl carnitine [mitochondria]
   Genes: SLC25A20

89. Carnitine transferase (TETPENT3CPT2)
   Coenzyme A + Tetracosapentaenoyl carnitine → L-Carnitine + Tetracosapentaenoyl coenzyme A, n-3  (mitochondria)
   Genes: CPT2

90. Carnitine O-palmitoyltransferase (TETPENT6CPT1)
   L-Carnitine + Tetracosapentaenoyl coenzyme A, n-6 → Coenzyme A + Tetracosapentaenoyl carnitine  (cytosol)
   Genes: CPT1B or CPT1B or CPT1B or CPT1C or CPT1B or CPT1A

91. Transport into the mitochondria (carnitine) (TETPENT6CRNt)
   Tetracosapentaenoyl carnitine [cytosol] → Tetracosapentaenoyl carnitine [mitochondria]
   Genes: SLC25A20

92. Carnitine transferase (TETPENT6CPT2)
   Coenzyme A + Tetracosapentaenoyl carnitine → L-Carnitine + Tetracosapentaenoyl coenzyme A, n-6  (mitochondria)
   Genes: CPT2

93. Carnitine O-palmitoyltransferase (TETTET6CPT1)
   L-Carnitine + Tetracosatetraenoyl coenzyme A → Coenzyme A + Tetracosatetraenoyl carnitine  (cytosol)
   Genes: CPT1A or CPT1B or CPT1B or CPT1C or CPT1B or CPT1B

94. Transport into the mitochondria (carnitine) (TETTET6CRNt)
   Tetracosatetraenoyl carnitine [cytosol] → Tetracosatetraenoyl carnitine [mitochondria]
   Genes: SLC25A20

95. Carnitine transferase (TETTET6CPT2)
   Coenzyme A + Tetracosatetraenoyl carnitine → L-Carnitine + Tetracosatetraenoyl coenzyme A  (mitochondria)
   Genes: CPT2

96. Carnitine O-palmitoyltransferase (STRDNCCPT1)
   L-Carnitine + Stearidonyl coenzyme A → Coenzyme A + Stearidonyl carnitine  (cytosol)
   Genes: CPT1A or CPT1B or CPT1B or CPT1B or CPT1B or CPT1C

97. Transport into the mitochondria (carnitine) (STRDNCCRNt)
   Stearidonyl carnitine [cytosol] → Stearidonyl carnitine [mitochondria]
   Genes: SLC25A20

98. Carnitine transferase (STRDNCCPT2)
   Coenzyme A + Stearidonyl carnitine → L-Carnitine + Stearidonyl coenzyme A  (mitochondria)
   Genes: CPT2

99. Carnitine O-palmitoyltransferase (TTDCPT1)
   L-Carnitine + Tetradecanoyl-CoA (n-C14:0CoA) → Coenzyme A + Tetradecanoyl carnitine  (cytosol)
   Genes: CPT1B or CPT1B or CPT1B or CPT1B or CPT1A or CPT1C

100. Transport into the mitochondria (carnitine) (TTDCRNt)
   Tetradecanoyl carnitine [cytosol] → Tetradecanoyl carnitine [mitochondria]
   Genes: SLC25A20

101. Carnitine transferase (TTDCPT2)
   Coenzyme A + Tetradecanoyl carnitine → L-Carnitine + Tetradecanoyl-CoA (n-C14:0CoA)  (mitochondria)
   Genes: CPT2

102. Carnitine O-palmitoyltransferase (VACCCPT1)
   L-Carnitine + Vaccenyl coenzyme A → Coenzyme A + Vaccenyl carnitine  (cytosol)
   Genes: CPT1B or CPT1B or CPT1C or CPT1B or CPT1B or CPT1A

103. Transport into the mitochondria (carnitine) (VACCCRNt)
   Vaccenyl carnitine [cytosol] → Vaccenyl carnitine [mitochondria]
   Genes: SLC25A20

104. Carnitine transferase (VACCCPT2)
   Coenzyme A + Vaccenyl carnitine → L-Carnitine + Vaccenyl coenzyme A  (mitochondria)
   Genes: CPT2

105. Carnitine O-palmitoyltransferase (TMNDNCCPT1)
   L-Carnitine + Timnodonyl coenzyme A → Coenzyme A + Timnodonyl carnitine  (cytosol)
   Genes: CPT1A or CPT1B or CPT1B or CPT1B or CPT1C or CPT1B

106. Transport into the mitochondria (carnitine) (TMNDNCCRNt)
   Timnodonyl carnitine [cytosol] → Timnodonyl carnitine [mitochondria]
   Genes: SLC25A20

107. Carnitine transferase (TMNDNCCPT2)
   Coenzyme A + Timnodonyl carnitine → L-Carnitine + Timnodonyl coenzyme A  (mitochondria)
   Genes: CPT2

Genes: CPT1A, CPT1B, CPT1C, CPT2, SLC25A20, CRAT